TESC (tescalcin)
Signalling relations curated in SPIKE. Organism: Homo sapiens.

- Interacts with: DYNLT3 (Y2H) [PMID 16189514, 17145710]; CCDC91 (Y2H) [PMID 16189514, 17145710]; HMG20A (Y2H) [PMID 16189514, 17145710]; RAI1 (Y2H) [PMID 16189514, 17145710]